RHEA:39339: (9Z,12Z,15Z,18Z)-3-oxotetracosatetraenoyl-CoA + NADPH + H(+) = (3R)-hydroxy-(9Z,12Z,15Z,18Z)-tetracosatetraenoyl-CoA + NADP(+)

Left side:
- (9Z,12Z,15Z,18Z)-3-oxotetracosatetraenoyl-CoA [(9Z,12Z,15Z,18Z)-3-oxotetracosatetraenoyl-CoA(4−)]: CHEBI:73857; formula C45H68N7O18P3S, charge -4; SMILES CCCCC/C=C\C/C=C\C/C=C\C/C=C\CCCCCC(=O)CC(=O)SCCNC(=O)CCNC(=O)[C@H](O)C(C)(C)COP(=O)([O-])OP(=O)([O-])OC[C@H]1O[C@@H](n2cnc3c(N)ncnc32)[C@H](O)[C@@H]1OP(=O)([O-])[O-]
- NADPH [NADPH(4−)]: CHEBI:57783; formula C21H26N7O17P3, charge -4; SMILES NC(=O)C1=CN([C@@H]2O[C@H](COP(=O)([O-])OP(=O)([O-])OC[C@H]3O[C@@H](n4cnc5c(N)ncnc54)[C@H](OP(=O)([O-])[O-])[C@@H]3O)[C@@H](O)[C@H]2O)C=CC1
- H(+) [hydron]: CHEBI:15378; formula H, charge 1; SMILES [H+]
Right side:
- (3R)-hydroxy-(9Z,12Z,15Z,18Z)-tetracosatetraenoyl-CoA [(3R,9Z,12Z,15Z,18Z)-3-hydroxytetracosatetraenoyl-CoA(4−)]: CHEBI:76417; formula C45H70N7O18P3S, charge -4; SMILES CCCCC/C=C\C/C=C\C/C=C\C/C=C\CCCCC[C@@H](O)CC(=O)SCCNC(=O)CCNC(=O)[C@H](O)C(C)(C)COP(=O)([O-])OP(=O)([O-])OC[C@H]1O[C@@H](n2cnc3c(N)ncnc32)[C@H](O)[C@@H]1OP(=O)([O-])[O-]
- NADP(+) [NADP(3−)]: CHEBI:58349; formula C21H25N7O17P3, charge -3; SMILES NC(=O)c1ccc[n+]([C@@H]2O[C@H](COP(=O)([O-])OP(=O)([O-])OC[C@H]3O[C@@H](n4cnc5c(N)ncnc54)[C@H](OP(=O)([O-])[O-])[C@@H]3O)[C@@H](O)[C@H]2O)c1
Reaction SMILES (left to right): CCCCC/C=C\C/C=C\C/C=C\C/C=C\CCCCCC(=O)CC(=O)SCCNC(=O)CCNC(=O)[C@H](O)C(C)(C)COP(=O)([O-])OP(=O)([O-])OC[C@H]1O[C@@H](N2C=NC3=C2N=CN=C3N)[C@H](O)[C@@H]1OP(=O)([O-])[O-].NC(=O)C1=CN([C@@H]2O[C@H](COP(=O)([O-])OP(=O)([O-])OC[C@H]3O[C@@H](N4C=NC5=C4N=CN=C5N)[C@H](OP(=O)([O-])[O-])[C@@H]3O)[C@@H](O)[C@H]2O)C=CC1.[H+]>>CCCCC/C=C\C/C=C\C/C=C\C/C=C\CCCCC[C@@H](O)CC(=O)SCCNC(=O)CCNC(=O)[C@H](O)C(C)(C)COP(=O)([O-])OP(=O)([O-])OC[C@H]1O[C@@H](N2C=NC3=C2N=CN=C3N)[C@H](O)[C@@H]1OP(=O)([O-])[O-].NC(=O)C1=CC=C[N+]([C@@H]2O[C@H](COP(=O)([O-])OP(=O)([O-])OC[C@H]3O[C@@H](N4C=NC5=C4N=CN=C5N)[C@H](OP(=O)([O-])[O-])[C@@H]3O)[C@@H](O)[C@H]2O)=C1
Status: approved, chemically balanced.
Gene Ontology function: GO:0018454 acetoacetyl-CoA reductase activity
Specific form of: a very-long-chain (3R)-3-hydroxyacyl-CoA + NADP(+) = a very-long-chain 3-oxoacyl-CoA + NADPH + H(+) (RHEA:48680)

Literature: PMID:12482854
